Development of NEPC by the SRRM4-mediated RNA splicing network
Development of Neuroendocrine Prostate Cancers by the Ser/Arg Repetitive Matrix 4-Mediated RNA Splicing Network. Ahn R. Lee, et al. Front Oncol. 2018;8:93. PMC5891588, Figure 1

Development of NEPC by the SRRM4-mediated RNA splicing network. The multifaceted roles of SRRM4 and SRRM4-mediated alternative RNA splicing of genes highly enriched in neuronal functions drives a CRPC-NE program via various aspects important for CRPC-NE progression. SRRM4-mediated spliced variants not only facilitate the NE-transdifferentiation of CRPC-Ad cells possibly through epigenetic alterations but also promotes cancer cell survival, proliferation, and tumorigenesis of CRPC-NE cells to establish CRPC-NE tumors. We propose that SRRM4 may function beyond its putative role in RNA splicing via mechanisms involving transcriptional factors (e.g., FOXA, REST, and AR), tumor suppressors (e.g., RB1 and p53), and microenvironment factors (e.g., therapeutics, hypoxia). Potential SRRM4-targeted therapeutic approaches for treating CRPC-NE or mitigating its development may be to inhibit the splicing or RNA-binding activity of SRRM4 via SMI or target the alternative splicing events via ASO. This multi-functional property of SRRM4 ultimately provides cancer cells the ability to develop therapy resistance and develop into CRPC-NE tumors. SMI, small molecule inhibitors; ASO, antisense oligonucleotides; SSO, splice-switching oligonucleotides; ARPI, androgen receptor pathway inhibition; CRPC-Ad, castration-resistant adenocarcinoma prostate cancer; NEPC, neuroendocrine prostate cancer; SRRM4, Ser/Arg repetitive matrix 4.

Text mining of the figure suggests these Homo sapiens genes: FOXA1, PHF21A, SRRM4
